p-xylene,ferredoxin:oxygen oxidoreductase (methyl-hydroxylating)
KEGG reaction R05288

Equation:
p-Xylene + Oxygen + 2 Reduced ferredoxin + 2 H+ <=> 4-Methylbenzyl alcohol + 2 Oxidized ferredoxin + H2O

Compounds:
- H2O (C00001, H2O)
- Oxygen (C00007, O2)
- H+ (C00080, H)
- Reduced ferredoxin (C00138)
- Oxidized ferredoxin (C00139)
- p-Xylene (C06756, C8H10)
- 4-Methylbenzyl alcohol (C06757, C8H10O)

Substrate-product pairs:
- p-Xylene / 4-Methylbenzyl alcohol (RC00269)

Pathways:
- Xylene degradation (map00622)
- Metabolic pathways (map01100)
- Microbial metabolism in diverse environments (map01120)
- Degradation of aromatic compounds (map01220)

Modules:
- Xylene degradation, xylene => methylbenzoate (M00537)

Enzymes:
- toluene methyl-monooxygenase (EC 1.14.15.26)

Orthologs:
- toluene methyl-monooxygenase (xylM, K15757)
- toluene methyl-monooxygenase electron transfer component (xylA, K15758)

Cross-references:
- RHEA: 51599
